1-hexadecanoyl-sn-glycero-3-phosphate + (9Z,12Z)-octadecadienoyl-CoA = 1-hexadecanoyl-2-(9Z,12Z-octadecadienoyl)-sn-glycero-3-phosphate + CoA
Rhea reaction RHEA:35911

Left side:
- 1-hexadecanoyl-sn-glycero-3-phosphate [1-palmitoyl-sn-glycerol 3-phosphate(2−)]: CHEBI:57518; formula C19H37O7P, charge -2; SMILES CCCCCCCCCCCCCCCC(=O)OC[C@@H](O)COP(=O)([O-])[O-]
- (9Z,12Z)-octadecadienoyl-CoA [linoleoyl-CoA(4−)]: CHEBI:57383; formula C39H62N7O17P3S, charge -4; SMILES CCCCC/C=C\C/C=C\CCCCCCCC(=O)SCCNC(=O)CCNC(=O)[C@H](O)C(C)(C)COP(=O)([O-])OP(=O)([O-])OC[C@H]1O[C@@H](n2cnc3c(N)ncnc32)[C@H](O)[C@@H]1OP(=O)([O-])[O-]
Right side:
- 1-hexadecanoyl-2-(9Z,12Z-octadecadienoyl)-sn-glycero-3-phosphate [1-hexadecanoyl-2-(9Z,12Z-octadecadienoyl)-sn-glycero-3-phosphate(2−)]: CHEBI:72860; formula C37H67O8P, charge -2; SMILES CCCCC/C=C\C/C=C\CCCCCCCC(=O)O[C@H](COC(=O)CCCCCCCCCCCCCCC)COP(=O)([O-])[O-]
- CoA [coenzyme A(4−)]: CHEBI:57287; formula C21H32N7O16P3S, charge -4; SMILES CC(C)(COP(=O)([O-])OP(=O)([O-])OC[C@H]1O[C@@H](n2cnc3c(N)ncnc32)[C@H](O)[C@@H]1OP(=O)([O-])[O-])[C@@H](O)C(=O)NCCC(=O)NCCS
Reaction SMILES (left to right): CCCCCCCCCCCCCCCC(=O)OC[C@@H](O)COP(=O)([O-])[O-].CCCCC/C=C\C/C=C\CCCCCCCC(=O)SCCNC(=O)CCNC(=O)[C@H](O)C(C)(C)COP(=O)([O-])OP(=O)([O-])OC[C@H]1O[C@@H](N2C=NC3=C2N=CN=C3N)[C@H](O)[C@@H]1OP(=O)([O-])[O-]>>CCCCC/C=C\C/C=C\CCCCCCCC(=O)O[C@H](COC(=O)CCCCCCCCCCCCCCC)COP(=O)([O-])[O-].CC(C)(COP(=O)([O-])OP(=O)([O-])OC[C@H]1O[C@@H](N2C=NC3=C2N=CN=C3N)[C@H](O)[C@@H]1OP(=O)([O-])[O-])[C@@H](O)C(=O)NCCC(=O)NCCS
Status: approved, chemically balanced.
Gene Ontology function: GO:0003841 1-acylglycerol-3-phosphate O-acyltransferase activity
Specific form of: a 1-acyl-sn-glycero-3-phosphate + an acyl-CoA = a 1,2-diacyl-sn-glycero-3-phosphate + CoA (RHEA:19709)

Literature: PMID:18772128, PMID:24333445
